The Poliovirus 2B Viroporin (2B Viroporin) Family (TC 1.A.85)

Transporter Classification Database family. Class 1: Channels/Pores; subclass 1.A: α-Type Channels.

Viroporins are involved in destroying the morphology of host cells and disturbing their biological functions to complete the life cycle of the virus. The 2B proteins encoded by enteroviruses, which belong to the family Picornaviridae, can form transmembrane pores by oligomerization, increase the permeability of plasma membranes, disturb the homeostasis of calcium in cells, induce apoptosis, and cause autophagy; these abilities are shared among viroporins. Ao et al. 2014 introduced the structure and biological characteristics of various 2B proteins encoded by enteroviruses.

Poliovirus provides a well-characterized system for understanding how nonenveloped viruses enter and infect cells. It forms a pore in the host cell membrane to facilitate entry of its nucleic acid into the host cell. It is localized to the endoplasmic reticulum (ER) and the Golgi complex, inducing membrane remodeling and blockade of glycoprotein trafficking (Martínez-Gil et al. 2011). Two hydrophobic regions appear to cooperate to insert viroporin 2B into the ER-derived microsomal membrane. These viruses are single stranded RNA (positive strand) viruses. The human poliovirus nonstructural 2B protein is involved in cell membrane permeabilization during late viral infection. It inserts into anionic phospholipid unilamellar vesicles to form pores. Molecules of a size less than 1000 daltons can pass through these channels. Oligomerization is required for activity, and an SDS-resistant tetramer was demonstrated (Agirre et al. 2002). The 2B viroporin is 97 aas long. 2B insertion and pore-opening are mechanistically distinguishable events modulated by the target membrane anionic phospholipids (Agirre et al. 2008). A tetrameric bundle model of 2B has been proposed (Patargias et al. 2009). The bundles show a pore lining motif of three lysines followed by a serine. Different possible orientations of the helices in the membrane may influence the in vivo activity of 2B.

Upon binding its receptor, poliovirus undergoes an irreversible conformational change to the 135S cell entry intermediate (Bubeck et al. 2005). This transition involves shifts of the capsid protein beta barrels, accompanied by the externalization of VP4 and the N terminus of VP1 (Tuthill et al. 2006). Both polypeptides associate with membranes and are postulated to facilitate entry by forming a translocation pore for the viral RNA. Each N terminus of VP1 exits the capsid though an opening in the interface between VP1 and VP3 at the base of the canyon that surrounds the fivefold axis. Comparison with reconstructions of 135S particles in which the first 31 residues of VP1 were proteolytically removed revealed that the externalized N terminus is located near the tips of propeller-like features surrounding the threefold axes.

The 2B viroporin is derived by proteolytic processing from the polyprotein of poliovirus (P03300), a protein of 2209 amino acyl residues. 2B viroporin corresponds to residues 1031-1127 in this polyprotein. The 2B viroporin is homologous to proteins of somewhat divergent sequence in various poliovirus strains as well as in other viruses such as coxsackieviruses, enteroviruses, rhinoviruses, echoviruses, and vesicular disease viruses. These proteins are generally all >40% identical to each other.

The poliovirus 2B protein has been recently implicated in apoptosis. The pore-forming P3 peptide, derived from the 2B amphipathic domain, translocates through the plasma membrane of culture cells and targets mitochondria. Cell permeabilization by P3 versions of different lengths, together with peptide uptake analyses supported an internalization mechanism dependent on the P3 capacity to interact with lipid bilayers and establish permeating pores. Internalized P3 was found associated with mitochondria, but in contrast to the parental 2B protein, the shorter peptide did not affect the morphology or cell distribution of these organelles; nor did it induce apoptosis. P3 constitutes a mitochondriotropic sequence, which is devoid of 2B pro-apoptotic activity (Madan et al. 2010).

Enterovirus polypeptide (EP) (2209aas) is degraded to several proteins/peptides including the VP1, VP2, VP3 and VP4 capsid proteins. VP1 (CAB65072; 302aas; residues 580-881 in EP) and myristoylated VP4 (BAE06026; 69aas; residues 1-69 in EP) may form pores (Bubeck et al., 2005; Tuthill et al., 2006). Viroporin (Poliovirus 2B; YP_001497168, 99aas; residues 1031-1127 in EP; Agirre et al., 2002), known to form pores, is possibly involved in virus particle release. It also derived from the enterovirus polypeptide. The active peptide in the poliovirus 2B viroporin is only 21 residues long (residues 35-55) and forms tetrameric α-helical transmembrane hydrophilic pores (Madan et al., 2007a,b; Nieva et al., 2003). Viroporins are reviewed by Gonzalez and Carrasco (2003). Poliovirus 3B can also form pores (Madan et al., 2007a). The 2B viroporin membranolytic domains, TM1 (residues 35-55) and TM2 (residues 59-82) act together to create cytolytic activity in the endomembranes targeted by 2B (Sánchez-Martínez et al. 2008).

The reaction catalyzed by the 2B viroporin is:

small molecules (in) ⇌ small molecules (out)